Pathway figure: Impact of Base Excision DNA Repair in Age-Related Neurodegenerative Diseases
Paper: The Impact of Base Excision DNA Repair in Age-Related Neurodegenerative Diseases. Giovana S. Leandro, et al. Mutat Res. 2015 Jun;776:31-39. PMC5576886, F1
Automatic matches of the figure's words to Homo sapiens gene names (unchecked): UNG, OGG1, NEIL2, NEIL1, NEIL3, MUTYH, TDG, PCNA, MBD4, LIG3, FEN1, XRCC1, LIG1, POLE

Caption: BER is responsible for the repair of cellular oxidative DNA damage. Depending on the lesion, the process begins with the action of one of many glycosylases (listed left not comprehensive), creating an intermediate AP site. This site is processed by the major human AP endonuclease, APE1. BER then branches into two major sub-pathways, Short and Long patch BER (SP-BER and LP-BER respectively). SP-BER comprises of four core BER proteins; APE1, Polβ (incorporation)and XRCC1/Ligase III (ligation). Knock down of any of the core SP-BER genes results in embryonic lethality. Alternatively, replicating cells have access to a second robust LP-BER pathway. In comparison to SP-BER, the proteins involved in LP-BER are primarily attributed to replication but are able to carry out repair function giving the cells alternate overlapping repair response.
